Organism: Homo sapiens
Source: DisGeNet, disease

Members (3):
- SCN10A, SCN11A, SCN9A

Category: PAROXYSMAL EXTREME PAIN DISORDER